EC 3.1.21.8: T4 deoxyribonuclease II (BRENDA)
Reaction: endonucleolytic nicking and cleavage of cytosine-containing double-stranded DNA
Class: Hydrolases > Acting on ester bonds > Endodeoxyribonucleases producing 5'-phosphomonoesters
Synonyms: denA, EndoII, Endonuclease II, endonuclease IV, GIY-YIG enzyme, T4 endonuclease II

Protein in Tequatrovirus T4: denA (P07059) [Carlson 2004, Andersson 2010, Carlson 1999, Carlson 1986, Lagerbaeck 2008, Krabbe 1991, Carlson 1993, Lagerbaeck 2009]
Natural substrates and products in Tequatrovirus T4: DNA + H2O -> ? (the phage T4 enzyme is involved in degradation of host DNA) [Carlson 1999]; DNA where cytosine is partially or completely replaced by hydroxymethylcytosine + H2O -> ? (DNA where cytosine is partially or completely replaced by hydroxymethylcytosine is degraded in vivo by T4 endonuclease II, EC 3.1.21.8, and endonuclease IV, EC 3.1.21.9) [Carlson 1986]
Substrates and products in Tequatrovirus T4: EndoII nicks both strands simultaneously at an in vivo-favoured site but not at an in vitro-favoured site. The right-side conserved sequence element at in vivo-favoured sites is important for simultaneous nicking of both strands, generating double-strand cleavage. EndoII nicks the lower strand about 1.5fold faster than the upper strand. In addition, the upper and lower strands are nicked independently of each other, seldom resulting in double-strand cleavage [Carlson 2004]; DNA + H2O -> ? (the phage T4 enzyme is involved in degradation of host DNA. The enzyme primarily catalyses nicking of the bottom strand of double stranded DNA between the first and second base pair to the right of a top-strand CCGC motif. Double-stranded breaks are produced 5fold to 10fold less frequently. It does not cleave the T4 native DNA, which contains 5-hydroxymethylcytosine instead of cytosine) [Carlson 1999]; identification of seven major endonuclease II-dependent restriction sites in the T4 genome, in addition, abundant sites are cleaved in 55% of all molecules. Sites I, 11, and I11 share the sequence 5''CCGNNTTGGC-3' and are cleaved inabout 25% for I and III and 65% for II of all molecules, predominantly staggered around the first or second of the central unspecified base pairs to yield fragments with one 5' base. The less frequently cleaved sites I and I11 deviate from site I1 in predicted helical structure when viewed from the consensus strand, and in sequence when viewed from the opposite strand [Krabbe 1991]; plasmid pBR322 + H2O -> ? (product: double-stranded restriction cleavage at 12 sites in pBR322 commence before 10-min postinfection with T4 at 37°C and proceeds more slowly in the presence of competing phage DNA than in its absence, utilizing the same sites in both cases. In a 200-base pair segment of the plasmid, single-stranded nicks also are frequent. The plasmid sites are cleaved with a speed that varies with the site, yielding frequencies of cleavage at different sites varying between 10 and 90%, at 50-min postinfection. All sites contain good matches to a consensus, 5'-GRCCGCNTYGC-3', most frequently cleaved around the variable central base pair, generating fragments with blunt ends or 1-2-base 5' overhangs. A larger consensus sequence, 5'-CGRCCGCNTTGSYNGC-3', has been identified. DNA sequence elements 3' to the cut site appear important for rapid cleavage) [Carlson 1993]
Metals and ions in Tequatrovirus T4: Mg2+ (required) [Carlson 1999, Lagerbaeck 2008]; Mn2+ (compared to Mg2+, relative nicking activity is 0.4 with top strand, 0.8 with bottom strand) [Lagerbaeck 2008]; ca2+ cannot substitute Mg2+ [Lagerbaeck 2008]; Ni2+ (compared to Mg2+, relative nicking activity is 0.1 with top strand, 0.1 with bottom strand) [Lagerbaeck 2008]
Inhibitors (-) in Tequatrovirus T4: Mg2+ (above 10 mM) [Carlson 1999]; NaCl (above 50 mM) [Carlson 1999]; endonuclease IV activity is almost completely inhibited in the presence of very small amounts of hydroxymethylcytosine in the DNA [Carlson 1986]
Function in Tequatrovirus T4: physiological function (the phage T4 enzyme is involved in degradation of host DNA) [Carlson 1999]
Variants in Tequatrovirus T4: E118A (crystallization data) [Andersson 2010]; A83L (similar to wild-type, cleavage activity is 20 to 70% of the nicking activity) [Lagerbaeck 2008]; E118A (complete loss of cleavage activity) [Lagerbaeck 2008]; G49A (complete loss of cleavage activity) [Lagerbaeck 2008]; I24A (similar to wild-type, cleavage activity is 20 to 70% of the nicking activity) [Lagerbaeck 2008]; K12A (similar to wild-type, cleavage activity is 20 to 70% of the nicking activity) [Lagerbaeck 2008]; K76A (much reduced catalytic activity) [Lagerbaeck 2008]; L16A (similar to wild-type, cleavage activity is 20 to 70% of the nicking activity) [Lagerbaeck 2008]; L84P (much reduced catalytic activity) [Lagerbaeck 2008]; N130A (complete loss of cleavage activity) [Lagerbaeck 2008]; P127L (much reduced catalytic activity) [Lagerbaeck 2008]; R57A (cleavage activity is 5 to 7% of the nicking activity) [Lagerbaeck 2008]; S72A (similar to wild-type, cleavage activity is 20 to 70% of the nicking activity) [Lagerbaeck 2008]; V90A (similar to wild-type, cleavage activity is 20 to 70% of the nicking activity) [Lagerbaeck 2008]; E118A (mutation in a putatively catalytic residue. Mutant E118A is able to bind stably as monomer or dimer to a single substrate. In low-salt conditions, mutant is present as dimer in solution) [Lagerbaeck 2009]; G49A (in low-salt conditions, mutant is present as dimer in solution) [Lagerbaeck 2009]; R57A (in low-salt conditions, mutant is present as dimer in solution) [Lagerbaeck 2009]
pH optimum in Tequatrovirus T4: 7-8 [Carlson 1999]
Temperature optimum in Tequatrovirus T4: 30-37 °C (activity at 30°C is somewhat lower than at 37°C) [Carlson 1999]
Thermal stability in Tequatrovirus T4: 37 °C (enzyme remains active for at least 120 min) [Carlson 1999]
Crystal structure in Tequatrovirus T4: mutant E118A,crystallized in space group P21 with four monomers in the asymmetric unit. EndoII forms a striking X-shaped tetrameric structure composed as a dimer of dimers, with a protruding hairpin domain providing most of the dimerization and tetramerization interfaces. A bound phosphate ion in one of the four active sites of EndoII likely mimics the scissile phosphate in a true substrate complex. A protruding loop containing a nuclease-associated modular domain 3 element is likely to be involved in substrate binding, as well as residues forming a separate nucleic acid binding surface adjacent to the active site. The substrate would bind to a primary EndoII dimer diagonally over the active sites, requiring significant distortion of the enzyme or the substrate DNA, or both, for simultaneous nicking of both DNA strands. EndoII may bind its substrate inefficiently across the two sites in the dimer, offering a plausible explanation for the catalytic preponderance of single-strand nicks [Andersson 2010]; modeling based on structure of UvrC, PDB code 1YD0. Residues G49, R57, E118, and N130 in the putative catalytic surface are important for substrate recognition and binding. Residues G49 and R57 are essential for normal sequence recognition. and play a role in forming the DNA-binding surface and exposing the substrate scissile bond at the active site. Residues N130 and P127 likely contribute to positioning the catalytic domain correctly. Residue K76, part of a conserved NUMOD3 DNA-binding motif of homing endonucleases found to overlap the MR, affects both sequence recognition and catalysis [Lagerbaeck 2008]
Cloning in Tequatrovirus T4: expression in Escherichia coli [Andersson 2010]; expression in Eschgerichia coli [Lagerbaeck 2008]
Names used in Tequatrovirus T4: denA [Andersson 2010, Carlson 1999, Lagerbaeck 2008]; endonuclease II [Andersson 2010]; GIY-YIG enzyme [Andersson 2010]; EndoII (ambiguous) [Carlson 1999]; T4 endonuclease II [Carlson 1999]; endonuclease IV [Carlson 1986]; EndoII [Krabbe 1991]

References:
[Carlson 2004] Carlson, K.; Lagerback, P.; Nystrom, A.C. Bacteriophage T4 endonuclease II: concerted single-strand nicks yield double-strand cleavage (2004), Mol. Microbiol., 52, 1403-1411.
[Andersson 2010] Andersson, C.E.; Lagerbaeck, P.; Carlson, K. Structure of bacteriophage T4 endonuclease II mutant E118A, a tetrameric GIY-YIG enzyme (2010), J. Mol. Biol., 397, 1003-1016.
[Carlson 1999] Carlson, K.; Kosturko, L.D.; Nystrom, A.C. Sequence-specific cleavage by bacteriophage T4 endonuclease II in vitro (1999), Mol. Microbiol., 31, 1395-1405.
[Carlson 1986] Carlson, K.; Overvatn, A. Bacteriophage T4 endonucleases II and IV, oppositely affected by dCMP hydroxymethylase activity, have different roles in the degradation and in the RNA polymerase-dependent replication of T4 cytosine-containing DNA (1986), Genetics, 114, 669-685.
[Lagerbaeck 2008] Lagerbaeck, P.; Carlson, K. Amino acid residues in the GIY-YIG endonuclease II of phage T4 affecting sequence recognition and binding as well as catalysis (2008), J. Bacteriol., 190, 5533-5544.
[Krabbe 1991] Krabbe, M.; Carlson, K. In vivo restriction. Sequence and structure of endonuclease II-dependent cleavage sites in bacteriophage T4 DNA (1991), J. Biol. Chem., 266, 23407-23415.
[Carlson 1993] Carlson, K.; Krabbe, M.; Nystroem, A.C.; Kosturko, L.D. DNA determinants of restriction. Bacteriophage T4 endonuclease II-dependent cleavage of plasmid DNA in vivo (1993), J. Biol. Chem., 268, 8908-8918.
[Lagerbaeck 2009] Lagerbaeck, P.; Andersson, E.; Malmberg, C.; Carlson, K. Bacteriophage T4 endonuclease II, a promiscuous GIY-YIG nuclease, binds as a tetramer to two DNA substrates (2009), Nucleic Acids Res., 37, 6174-6183.